# conserved hypothetical protein (PA4866)

Organism: Pseudomonas aeruginosa PAO1
Location: Unknown
General function: urea catabolic process
Specific function: N-acetyltransferase activity, urease activity, nickel cation binding

## Reactions
Demethylphosphinothricin + Acetyl-CoA <=> N-Acetyldemethylphosphinothricin + Coenzyme A

## Pathways
Phosphonate and phosphinate metabolism (pae00440)

## Gene Ontology
Component: urease complex
Function: N-acetyltransferase activity; urease activity; nickel cation binding
Process: urea catabolic process